Text mining of the figure suggests these Homo sapiens genes: ACY1, ADO, NDUFAB1, CPAT1, FADD, FAS, FASN, ATP8A2

Caption: Schematic representation of alkane biosynthetic pathways. (a) Conversion of fatty aldehydes to alk(a/e)nes by FAR enzymes: CER (plant), CYP4G (insects), and ADO (cyanobacteria); (b) terminal alkene production by decarboxylation enzymes: OleT, UndA, and UndB; (c) internal alkene biosynthesis by head to head hydrocarbon biosynthetic enzyme, OleABCD consisting of thiolase (OleA), dehydrogenase/reductase (OleD), and lactone synthetase (OleBC complex); (d) alkene production by PKS pathway enzymes, Ols and SgcE-SgcE10. β-oxidation pathway is comprising of FadA (ketoacyl-CoA thiolase), FadB (fatty acid oxidation complex subunit alpha), FadD (long chain fatty acid CoA ligase), and FadE (acyl-CoA dehydrogenase).
Paper: Microbial engineering to produce fatty alcohols and alkanes. Ashima Sharma, et al. J Ind Microbiol Biotechnol. 2021 Apr;48(1-2):kuab011. PMC9126278, F2
Pathway figure: Microbial engineering to produce fatty alcohols and alkanes
